FAM124B (family with sequence similarity 124B)
Signalling relations curated in SPIKE. Organism: Homo sapiens.

- Interacts with: EFEMP2 (Y2H) [PMID 16189514, 17145710]; CCDC85B (Y2H) [PMID 16189514]; MDFI (Y2H) [PMID 16189514, 17145710]; TRIM37 (Y2H) [PMID 16189514, 17145710]; TRIP6 (Y2H) [PMID 16189514, 17145710]